Category: Solid Neoplasm
Organism: Homo sapiens
Source: DisGeNet, disease

Members (7):
- EZH2, MEN1, NOTCH2, PIK3CA, PTEN, RAC1, RECQL4